Text mining of the figure suggests these Homo sapiens genes: IGF1, EGF, EGFR, DAO, PROC, MDM2, CDK4, BAX, POLK

Caption: The top 25% genes from the IRENE and promoter rank list are highlighted on the KEGG glioma signaling pathway. Pink, genes from the IRENE list; yellow, genes from the promoter list; cyan, genes from both lists.
Paper: Integrative Ranking of Enhancer Networks Facilitates the Discovery of Epigenetic Markers in Cancer. Qi Wang, et al. Front Genet. 2021;12:664654. PMC8201988, F5
Pathway figure: Integrative Ranking of Enhancer Networks Facilitates the Discovery of Epigenetic Markers in Cancer
